Pathway figure: Friend or Foe? Implication of the autophagy-lysosome pathway in SARS-CoV-2 infection and COVID-19
Paper: Friend or Foe? Implication of the autophagy-lysosome pathway in SARS-CoV-2 infection and COVID-19. Weifeng He, et al. Int J Biol Sci. 2022;18(12):4690-4703. PMC9305279, F1
Automatic matches of the figure's words to Homo sapiens gene names (unchecked): ULK1, ACE2, ATG12, TFEB
Automatic matches of the figure's words to Mus musculus gene names (unchecked): Ulk1, Ace2, Atg12, Tfeb

Caption: SARS-CoV-2 replication cycle and the autophagy-lysosome system in the host cells. The shielded area shows the 6 steps of the viral replication cycle of SARS-CoV-2, and the link with the autophagy-lysosome pathway. The red boxes indicate the therapeutics under development (in clinical trials) against COVID-19 with relevance to the autophagy- lysosome pathway.
